MNXR182970: peptide-D-galactosyl-N-acetyl-alpha-D-galactosaminyl-L-serine D-galactosyl-N-acetyl-galactosaminohydrolase

Reaction: beta-D-galactosyl-(1->3)-N-acetyl-D-galactosamine (MNXM5638) + Protein serine (MNXM728743) = Peptide beta-D-galactosyl-(1->3)-N-acetyl-alpha-D-galactosaminyl-L-serine (MNXM730671) + H2O (WATER)
Mass and charge balanced.
Compounds:
- beta-D-galactosyl-(1->3)-N-acetyl-D-galactosamine (MNXM5638; chebi:546807), C14H25NO11, charge 0, SMILES CC(=O)N[C@H]1C(O)O[C@H](CO)[C@H](O)[C@@H]1O[C@@H]1O[C@H](CO)[C@H](O)[C@H](O)[C@H]1O
- Protein serine (MNXM728743; seedM:cpd12044), C4H6N2O3*2, charge 0, SMILES [*]NC(=O)[C@H](CO)NC([*])=O
- Peptide beta-D-galactosyl-(1->3)-N-acetyl-alpha-D-galactosaminyl-L-serine (MNXM730671; keggC:C04776), C18H29N3O13*2, charge 0, SMILES [*]NC(=O)[C@H](CO[C@H]1O[C@H](CO)[C@H](O)[C@H](O[C@@H]2O[C@H](CO)[C@H](O)[C@H](O)[C@H]2O)[C@H]1NC(C)=O)NC([*])=O
- H2O (WATER; mnx:WATER), H2O, charge 0, SMILES [H]O[H]

The same reaction in each source database:
- ModelSEED rxn39470 (peptide-D-galactosyl-N-acetyl-alpha-D-galactosaminyl-L-serine D-galactosyl-N-acetyl-galactosaminohydrolase): H2O + D-Galactosyl-3-(N-acetyl-beta-D-galactosaminyl)-L-serine = beta-D-Galactopyranosyl-(1->3)-N-acetyl-D-galactosamine + Protein serine
